Organism: Yersinia pseudotuberculosis serotype IB (strain PB1/+)

Member: Chitooligosaccharide deacetylase, gene chbG (YPTS_3043), UniProt B2KA89, EC 3.5.1.105
  N,N'-diacetylchitobiose + H2O = N-acetyl-beta-D-glucosaminyl-(1->4)-D-glucosamine + acetate [RHEA:27469]
  diacetylchitobiose-6'-phosphate + H2O = N'-monoacetylchitobiose-6'-phosphate + acetate [RHEA:35083]
  Cofactors: Mg(2+)
  Location: Cytoplasm
  Function: Involved in the degradation of chitin. ChbG is essential for growth on the acetylated chitooligosaccharides chitobiose and chitotriose but is dispensable for growth on cellobiose and chitosan dimer, the deacetylated form of chitobiose. Deacetylation of chitobiose-6-P and chitotriose-6-P is necessary for both the activation of the chb promoter by the regulatory protein ChbR and the hydrolysis of phosphorylated beta-glucosides by the phospho-beta-glucosidase ChbF. Catalyzes the removal of only one acetyl group from chitobiose-6-P to yield monoacetylchitobiose-6-P, the inducer of ChbR and the substrate of ChbF.
  Evidence for the pathway: by sequence model

Pathway: chitin degradation (glycan degradation) in Yersinia pseudotuberculosis serotype IB (strain PB1/+).
